N-Acetylserotonin (cpd00721) in ModelSEED biochemistry

formula C12H14N2O2, charge 0, mass 218.0; SMILES CC(=O)NCCc1c[nH]c2ccc(O)cc12; InChIKey MVAWJSIDNICKHF-UHFFFAOYSA-N

Synonyms: N-acetyl-5-hydroxytryptamine; N-acetyl-serotonin; N-(2-(5-Hydroxy-1H-indol-3-yl)ethyl)acetamide; N-Acetyl-5-hydroxytryptamine; N-[2-(5-hydroxy-1H-indol-3-yl)ethyl]acetamide

KEGG C00978; MetaCyc N-ACETYL-SEROTONIN; ChEBI 17697; BiGG Nacsertn

Formed in:
- Acetyl-CoA + Serotonin <=> CoA + H+ + N-Acetylserotonin (rxn02084, EC 2.3.1.87)
- O2 + Melatonin + Reduced-Flavoproteins <=> H2O + Formaldehyde + H+ + N-Acetylserotonin + Oxidized-Flavoproteins (rxn21358, EC 1.14.14.1)
- Adenosine 3-5-bisphosphate + H+ + N-acetyl-5-hydroxytryptamine sulfate => 3-phosphoadenylylsulfate + N-Acetylserotonin (rxn21360, EC 2.8.2.1)
- O2 + Melatonin + Reduced flavin <=> H2O + Formaldehyde + H+ + N-Acetylserotonin + Flavin (rxn48445)
Consumed in:
- S-Adenosyl-L-methionine + N-Acetylserotonin <=> S-Adenosyl-homocysteine + H+ + Melatonin (rxn02244, EC 2.1.1.4)
- UDPglucuronate + N-Acetylserotonin => UDP + H+ + N-acetyl-5-hydroxytryptamine glucuronide (rxn21361, EC 2.4.1.17)
- H2O + N-Acetylserotonin <=> Acetate + Serotonin (rxn56261)